5-oxyacetylU34-tRNA (cpd36460) in ModelSEED biochemistry

formula C11H11N2O15P2R2, charge -3; SMILES *OP(=O)([O-])OC[C@H]1O[C@@H](n2cc(OCC(=O)[O-])c(=O)[nH]c2=O)[C@H](O)[C@@H]1OP(=O)([O-])O*

Synonyms: a 5-(carboxymethoxy)uridine34 in tRNA; a 5-oxyacetyluridine34 in tRNA

MetaCyc 5-oxyacetylU34-tRNA

Formed in:
- Cx-SAM + 5-HYDROXYU34-TRNA <=> S-Adenosyl-homocysteine + H+ + 5-oxyacetylU34-tRNA (rxn41097)
Consumed in:
- S-Adenosyl-L-methionine + 5-oxyacetylU34-tRNA <=> S-Adenosyl-homocysteine + 5-methoxycarbonylmethoxyU34-tRNA (rxn44790, EC 2.1.1.M28)